a lactone (cpd44322) in ModelSEED biochemistry

MetaCyc Lactones

Formed in:
- a lactone [inside] <=> a lactone [outside] (rxn58824)